Organism: Homo sapiens

Regulation collected from pathway and interaction resources:
- HNF4A (Hepatocyte nuclear factor 4-alpha) induces transcription of [this gene product] [ARACNe-GTEx, ENCODE-proximal, ExTRI, NTNU.Curated, PAZAR, ReMap, DoRothEA confidence B; PMID 15692145]
- NR0B2 (Nuclear receptor subfamily 0 group B member 2) represses transcription of [this gene product] [ExTRI, NTNU.Curated; PMID 15692145]
- Small molecules without a cited paper, each acts on [this gene product]: 30323, 31703, 60953 [CancerDrugsDB]

Intercellular roles and location: cell surface, intracellular, plasma membrane, receptor, transmembrane, transporter

Target: SLC22A7
Identifier: Q9Y694
Protein name: Solute carrier family 22 member 7